Synthesis of an Alleged Byproduct Precursor in Iodixanol Preparation
PMC6644432
